# SMb20537 regulon

Organism: Sinorhizobium meliloti 1021
Source: RegPrecise 3
Regulator type: Transcription factor
Size: 5 genes in 2 operons
Method: comparative genomics reconstruction; positions are relative to the first gene's start codon

Regulated operons:
- SMb20538. Site: TCAATGCAAATTTGCAAGAG at -129 (score 6). Genes: SMb20538: Sugar ABC transporter, substrate-binding protein.
- SMb20537-COG4289-COG0111-COG1082. Site: CTCTTGCAAATTTGCATTGA at -38 (score 6). Genes: SMb20537: Transcriptional regulator, LacI family; COG4289 (SMb20536): Uncharacterized protein conserved in bacteria; COG0111 (SMb20535): Phosphoglycerate dehydrogenase and related dehydrogenases; COG1082 (SMb20534): Sugar phosphate isomerases/epimerases.

Biological process: Sugar utilization
Regulator family: LacI
Regulator locus tag: SMb20537
Regulog: SMb20537 - Rhizobiales
